# sulfate transport protein CysT (cysT, PA0282)

Organism: Pseudomonas aeruginosa PAO1
Location: Cytoplasmic Membrane
General function: transport, sulfate transport
Specific function: sulfate transmembrane transporter activity, sulfate transmembrane-transporting ATPase activity

## Gene Ontology
Component: membrane; integral component of membrane
Function: sulfate transmembrane transporter activity; sulfate transmembrane-transporting ATPase activity
Process: transport; sulfate transport